Lysine degradation: steps and enzymes across species

Class: Amino-acid metabolism. Curated in 8 organisms.

Members:
- Glutaryl-CoA dehydrogenase, mitochondrial (EC 1.3.8.6), 6 proteins: glutaryl-CoA + oxidized [electron-transfer flavoprotein] + 2 H(+) = (2E)-butenoyl-CoA + reduced [electron-transfer flavoprotein] + CO2
- Probable glutaryl-CoA dehydrogenase, mitochondrial (EC 1.3.8.6), 1 protein: glutaryl-CoA + oxidized [electron-transfer flavoprotein] + 2 H(+) = (2E)-butenoyl-CoA + reduced [electron-transfer flavoprotein] + CO2
- Lysine 5,6-aminomutase alpha subunit (EC 5.4.3.3), 1 protein: (3S)-3,6-diaminohexanoate = (3S,5S)-3,5-diaminohexanoate; D-lysine = (2R,5S)-2,5-diaminohexanoate
- Lysine 5,6-aminomutase beta subunit (EC 5.4.3.3), 1 protein: (3S)-3,6-diaminohexanoate = (3S,5S)-3,5-diaminohexanoate; D-lysine = (2R,5S)-2,5-diaminohexanoate
